During pregnancy recognition (PR) in cattle conceptus produced IFNT increased expression of type I IFN-stimulated genes (ISGs) in the uterine endometrium and increased prostaglandin (PG) production facilitates these effects
Bovine Viral Diarrhoea Virus Infection Disrupts Uterine Interferon Stimulated Gene Regulatory Pathways During Pregnancy Recognition in Cows. Zhangrui Cheng, et al. Viruses. 2020 Jan;12(1):1. PMC7020065, F5

During pregnancy recognition (PR) in cattle conceptus produced IFNT increased expression of type I IFN-stimulated genes (ISGs) in the uterine endometrium and increased prostaglandin (PG) production facilitates these effects []. Our previous work showed that when endometrial cells were treated with both ncpBVDV and IFNT, then the increase in endometrial expression of most ISGs tested (which normally accompanies maternal PR) was strongly inhibited []. (a) The present study has extended these observations to investigate the upstream signalling pathways involved, notably the combined treatment inhibited expression of TYK2, STAT1, STAT2 and IRF9. These are all crucial to signalling of type 1 IFNs through the IFNARs and would explain why upregulation of many ISGs inhibited ncpBVDV. Of these, only STAT1 is also required for signalling via IFNG and the IFNG receptor, therefore this pathway is likely to be less affected by ncpBVDV. Following uptake of BVDV into endometrial cells by endocytosis, the virus is initially incorporated into the endosome, where it may be sensed by TLR3 or TLR7/8. For replication to occur, viral RNA then needs to be released into the cytoplasm where it can also be detected by the cytoplasmic pattern recognition receptors DDX58 and IFIH1. These receptors signal via TRAF3 and IRF3 or IRF7 to increase cellular production of type 1 IFN []. We showed previously [] that ncpBVDV could inhibit the expression of DDX58 and IFIH1, while the present results found inhibition of IRF7. The BVDV protein Npro targets IRF3 toward proteasomal degradation []. Therefore, this pathway is also inhibited by the presence of ncpBVDV, therefore preventing the host from responding to the virus by producing type 1 IFN. Note that the pictures of the virus indicate points in the pathway, which were downregulated in ncpBVDV infected cells. These effects may have been indirect. Overall, these combined changes induced in the endometrium by ncpBVD are likely to interfere with the normal pathways required for pregnancy recognition. (b) With respect to PG production, epithelial cells predominantly synthesise PGF2α whereas stromal cells produce most of the PGE2 and the conceptus itself synthesises a variety of PGs including PGF2α, PGE2 and 6-keto-PGF1α. Both endometrial cells and the conceptus contain receptors for both PGE and PGF. One of the key actions of IFNT in maternal pregnancy recognition is to block the development of oxytocin receptors in the epithelium, therefore preventing PGF2α from being released in large pulses, which can cause luteal regression []. Nevertheless, total PG production increases substantially in early pregnancy []. Our previous work [] has shown that infection of endometrial cells with ncpBVDV alone increases PGE2 endometrial synthesis while decreasing PGF2α, thus increasing the PGE2:PGF2α ratio. When endometrial cells were treated with both ncpBVDV and IFNT, expression of the main PGF synthase AKRB1 was decreased, reducing synthesis of PGF2α and endometrial expression of PTGER3, which was inhibited. These changes are likely to reduce the required PG signalling within the endometrium during PR and have been shown to act in synergy with IFNT [,].

Candidate Homo sapiens genes, from OCR of the figure and alias matching: IFNG, IFNAR1, IFNAR2, IFNGR1, JAK2, TYK2, JAK1, TLR3, TLR8, TLR7, IFIH1, STAT1, STAT2, TRAF3, IRF3, IRF7, OXTR, PTGS1, PTGER1, PTGFR, PTGS2, PTGER2, PTGER3, PTGER4
